Columbamine (cpd01238) in ModelSEED biochemistry

formula C20H20NO4, charge 1, mass 338.0; SMILES COc1cc2c(cc1O)-c1cc3ccc(OC)c(OC)c3c[n+]1CC2; InChIKey YYFOFDHQVIODOQ-UHFFFAOYSA-O

Synonyms: 2-hydroxy-3,9,10-trimethoxy-5,6-dihydroisoquino[3,2-a]isoquinolinium; 5,6-dihydro-2-hydroxy-3,9,10-trimethoxydibenzo[a,g]quinolizinium

KEGG C01795; MetaCyc COLUMBAMINE; ChEBI 15920

Formed in:
- 2 O2 + H+ + Isocorypalmine => 2 H2O2 + Columbamine (rxn02642, EC 1.3.3.8)
Consumed in:
- O2 + 2 Columbamine => 2 H2O + 2 Berberine (rxn00035, EC 1.21.3.2)
- S-Adenosyl-L-methionine + Columbamine <=> S-Adenosyl-homocysteine + H+ + Palmatine (rxn02641, EC 2.1.1.118)